# RNF139
Type: protein
Organism: Homo sapiens
Identifier: Q8WU17
Protein name: E3 ubiquitin-protein ligase RNF139

Curated causal relations that act on it:
1. Ub:E2 (complex: E2 conjugating enzyme, Ubiquitin) up-regulates the activity of RNF139 by ubiquitination.
  Evidence (PMID 34199813; Homo sapiens): The ubiquitination process is mediated sequentially by three classes of enzymes consisting of a Ub-activating enzyme E1, a Ub-conjugating enzyme E2, and a Ub ligase E3. Ub is first activated by E1 in an adenosine 5′-triphosphate (ATP)-dependent manner t